Notch signaling pathway
The Notch Pathway in Breast Cancer Progression. Emmanuel N. Kontomanolis, et al. ScientificWorldJournal. 2018;2018:2415489. PMC6077551, F1

The Notch signaling pathway. *NICD dissociated NcoR from CSL and CSL becomes the activating agent that attracts other complexes (P300, MAML).

Possible Homo sapiens genes, matched automatically to the figure's text: NOTCH1, NOTCH2, NOTCH3, NOTCH4, ADAM17, EP300, NCOR1, NCOR2, CSHL1, RBPJ, SMPX
